Pathway: glycerol degradation via glycerol kinase pathway
Organism: Bacillus cereus (strain B4264)

Class: Polyol metabolism

Sub-pathway: sn-glycerol 3-phosphate from glycerol
Step 1 of 1: Glycerol kinase, gene glpK (BCB4264_A1066), UniProt B7HG04, EC 2.7.1.30
  glycerol + ATP = sn-glycerol 3-phosphate + ADP + H(+) [RHEA:21644]
  Regulation: Activated by phosphorylation and inhibited by fructose 1,6-bisphosphate (FBP).
  Function: Key enzyme in the regulation of glycerol uptake and metabolism. Catalyzes the phosphorylation of glycerol to yield sn-glycerol 3-phosphate.
  Evidence for the pathway: by sequence model
